Organism: Yersinia pestis (strain Pestoides F)

Sub-pathway: (R)-pantoate from 3-methyl-2-oxobutanoate
Step 1 of 2: 3-methyl-2-oxobutanoate hydroxymethyltransferase, gene panB (YPDSF_2955), UniProt A4TPV5, EC 2.1.2.11
  (6R)-5,10-methylene-5,6,7,8-tetrahydrofolate + 3-methyl-2-oxobutanoate + H2O = 2-dehydropantoate + (6S)-5,6,7,8-tetrahydrofolate [RHEA:11824]
  Cofactors: Mg(2+)
  Location: Cytoplasm
  Function: Catalyzes the reversible reaction in which hydroxymethyl group from 5,10-methylenetetrahydrofolate is transferred onto alpha-ketoisovalerate to form ketopantoate.
  Evidence for the pathway: by sequence model

Sub-pathway: beta-alanine from L-aspartate
Step 1 of 1: Aspartate 1-decarboxylase, gene panD (YPDSF_2953), UniProt A4TPV3, EC 4.1.1.11
  L-aspartate + H(+) = beta-alanine + CO2 [RHEA:19497]
  Cofactors: pyruvate
  Location: Cytoplasm
  Evidence for the pathway: by sequence model

Sub-pathway: (R)-pantothenate from (R)-pantoate and beta-alanine
Step 1 of 1: Pantothenate synthetase, gene panC (YPDSF_2954), UniProt A4TPV4, EC 6.3.2.1
  (R)-pantoate + beta-alanine + ATP = (R)-pantothenate + AMP + diphosphate + H(+) [RHEA:10912]
  Location: Cytoplasm
  Function: Catalyzes the condensation of pantoate with beta-alanine in an ATP-dependent reaction via a pantoyl-adenylate intermediate.
  Evidence for the pathway: by sequence model

Pathway: (R)-pantothenate biosynthesis (cofactor biosynthesis) in Yersinia pestis (strain Pestoides F).
